Biotransformation rule bt0361: aliphatic Phosphoester -> Alcohol (EAWAG-BBD)

aliphatic Phosphodiester -> Alcohol + aliphatic Phosphoester
aliphatic Phosphotriester -> Alcohol + aliphatic Phosphodiester
aliphatic Thiophosphoester -> Alcohol + aliphatic Thiophospate
Aerobic Likelihood: Neutral
EAWAG-BBD Reaction(s):
- 1,5-Anhydro-D-glucitol (OC[C@H]1OC[C@H](O)[C@@H](O)[C@@H]1O) + ATP => 1,5-Anhydro-D-glucitol-6-phosphate (O[C@H]1CO[C@H](COP([O-])([O-])=O)[C@@H](O)[C@@H]1O) + ADP + H+; catalysed by hexokinase (EC 2.7.1.1); reference: Shiga Y, Kametani S, Mizuno H, Akanuma H. J Biochem (1996) 119(1): 173-9.
- S-(Diethylsuccinyl)-O-methylphosphorothioate (CCOC(=O)CC(SP([O-])(=O)OC)C(=O)OCC) + H2O => Methanol (CO) + S-(Diethylsuccinyl)-phosphorothioate (CCOC(=O)CC(SP([O-])([O-])=O)C(=O)OCC); catalysed by S-(diethylsuccinyl)-O-methylphosphorothioate phosphodiesterase (EC 3.1.4.-); reference: Abo-Amer AE. Acta Microbiol Immunol Hung (2007) 54(3): 261-77.
- Diethylthiophosphoric acid (CCOP([O-])(=S)OCC) + H2O => Ethanol (CCO) + Ethylthiophosphate (CCOP([O-])([O-])=S) + H+; catalysed by diethylthiophosphate phosphodiesterase (EC 3.1.4.-); reference: Rani R, Lal R, Kanade GS, Juwarkar A. Lett Appl Microbiol (2009) 49(1): 112-6.
- O,S-Dimethyl hydrogen phosphorothioate (COP([O-])(=O)SC) + H2O => Methanol (CO) + S-Methyl dihydrogen phosphorothioate (CSP([O-])([O-])=O); catalysed by O,S-dimethyl hydrogen phosphorothioate phophodiesterase (EC 3.1.4.-); reference: Wang L, Wen Y, Guo X, Wang G, Li S, Jiang J. Biodegradation (2010) 21(4): 513-23.
- Dimethylphosphate (COP([O-])(=O)OC) + OH- => Methanol (CO) + Methylphosphate (COP([O-])([O-])=O); catalysed by dimethylphosphate phosphodiesterase (EC 3.1.4.-); reference: Mostafa IY, Bahig MR, Fakhr IM, Adam Y. Z Naturforsch B (1972) 27(9): 1115-6.
- Dimethylthiophosphate (COP([O-])(=S)OC) + OH- => Methylthiophosphate (COP([O-])([O-])=S) + Methanol (CO); catalysed by dimethylthiophosphate phosphodiesterase (EC 3.1.4.-); reference: Laveglia J, Dahm PA. Annu Rev Entomol (1977) 22: 483-513.
- Ethylphosphate (CCOP([O-])([O-])=O) + H2O => Ethanol (CCO) + Phosphate ([O-]P([O-])([O-])=O) + H+; catalysed by ethylphosphate phosphomonoesterase (EC 3.1.3.-); reference: Rani R, Lal R, Kanade GS, Juwarkar A. Lett Appl Microbiol (2009) 49(1): 112-6.
- Malaoxon (CCOC(=O)CC(SP(=O)(OC)OC)C(=O)OCC) + H2O => Methanol (CO) + S-(Diethylsuccinyl)-O-methylphosphorothioate (CCOC(=O)CC(SP([O-])(=O)OC)C(=O)OCC); catalysed by malaoxon phosphodiesterase (EC 3.1.4.-); reference: Abo-Amer AE. Acta Microbiol Immunol Hung (2007) 54(3): 261-77.
- Malathion (CCOC(=O)CC(SP(=S)(OC)OC)C(=O)OCC) + OH- => Methanol (CO) + Desmethyl malathion (CCOC(=O)CC(SP([O-])(=S)OC)C(=O)OCC); catalysed by malathion phosphodiesterase (EC 3.1.4.-); reference: Matsumura F, Boush GM. Science (1966) 153(741): 1278-80.
- Methylphosphate (COP([O-])([O-])=O) + OH- => Methanol (CO) + Phosphate ([O-]P([O-])([O-])=O); catalysed by methylphosphate phosphomonoesterase (EC 3.1.3.-); reference: Mostafa IY, Fakhr IM, Bahig MR, el-Zawahry YA. Arch Mikrobiol (1972) 86(3): 221-4.
- Methylphosphate (COP([O-])([O-])=O) + H2O => Methanol (CO) + Phosphate ([O-]P([O-])([O-])=O); catalysed by methylphosphate phosphomonoesterase (EC 3.1.3.-); reference: Wang L, Wen Y, Guo X, Wang G, Li S, Jiang J. Biodegradation (2010) 21(4): 513-23.
- Methylthiophosphate (COP([O-])([O-])=S) + OH- => Methanol (CO) + Thiophosphate ([O-]P([O-])([O-])=S); catalysed by methylthiophosphate phosphomonoesterase (EC 3.1.3.-); reference: Laveglia J, Dahm PA. Annu Rev Entomol (1977) 22: 483-513.
Comments:
Hydrolysis of phosphate esters. Depending on compound and environment, some of these may be spontaneous. Others are catalyzed by microbial phosphatases, such as alkaline phosphatase (EC 3.1.3.1), acid phosphatase (EC 3.1.3.2), and organophosphate hydrolase (EC 3.1.8.1) This rule also handles thiophosphoester derivatives.
Similarities:
bt0102: Aromatic thiophosphate --> Hydroxyaromatic derivative + Thiophosphate derivative
bt0104: Arylphosphoester --> Phenol derivative
Enzymes whose known reactions match this rule in silico (enviLink): glucuronosyltransferase (EC 2.4.1.17); ribokinase (EC 2.7.1.15); inositol-pentakisphosphate 2-kinase (EC 2.7.1.158); nicotinate riboside kinase (EC 2.7.1.173); deoxyribokinase (EC 2.7.1.229); T2-induced deoxynucleotide kinase (EC 2.7.4.12);  (EC 3.-.-.-);  (EC 3.1.3.-); alkaline phosphatase (EC 3.1.3.1); glucose-1-phosphatase (EC 3.1.3.10); thiamine phosphate phosphatase (EC 3.1.3.100); validoxylamine A 7'-phosphate phosphatase (EC 3.1.3.101); FMN hydrolase (EC 3.1.3.102); 3-deoxy-D-glycero-D-galacto-nonulopyranosonate 9-phosphatase (EC 3.1.3.103); 5-amino-6-(5-phospho-D-ribitylamino)uracil phosphatase (EC 3.1.3.104); N-acetyl-D-muramate 6-phosphate phosphatase (EC 3.1.3.105); amicoumacin phosphatase (EC 3.1.3.107); nocturnin (EC 3.1.3.108); fructose-bisphosphatase (EC 3.1.3.11); trehalose-phosphatase (EC 3.1.3.12); methylphosphothioglycerate phosphatase (EC 3.1.3.14); histidinol-phosphatase (EC 3.1.3.15); phosphoglycolate phosphatase (EC 3.1.3.18); glycerol-2-phosphatase (EC 3.1.3.19); acid phosphatase (EC 3.1.3.2); phosphoglycerate phosphatase (EC 3.1.3.20); glycerol-1-phosphatase (EC 3.1.3.21); mannitol-1-phosphatase (EC 3.1.3.22); sucrose-phosphate phosphatase (EC 3.1.3.24); inositol-phosphate phosphatase (EC 3.1.3.25); 4-phytase (EC 3.1.3.26); ADP-phosphoglycerate phosphatase (EC 3.1.3.28); N-acylneuraminate-9-phosphatase (EC 3.1.3.29); phosphoserine phosphatase (EC 3.1.3.3); thymidylate 5'-phosphatase (EC 3.1.3.35); sedoheptulose-bisphosphatase (EC 3.1.3.37); 3-phosphoglycerate phosphatase (EC 3.1.3.38); streptomycin-6-phosphatase (EC 3.1.3.39); phosphatidate phosphatase (EC 3.1.3.4); guanidinodeoxy-scyllo-inositol-4-phosphatase (EC 3.1.3.40); 3-deoxy-manno-octulosonate-8-phosphatase (EC 3.1.3.45); fructose-2,6-bisphosphate 2-phosphatase (EC 3.1.3.46); 5'-nucleotidase (EC 3.1.3.5); sorbitol-6-phosphatase (EC 3.1.3.50); fructose-2,6-bisphosphate 6-phosphatase (EC 3.1.3.54); inositol-polyphosphate 5-phosphatase (EC 3.1.3.56); inositol-1,4-bisphosphate 1-phosphatase (EC 3.1.3.57); sugar-terminal-phosphatase (EC 3.1.3.58); 3'-nucleotidase (EC 3.1.3.6); phosphoenolpyruvate phosphatase (EC 3.1.3.60); multiple inositol-polyphosphate phosphatase (EC 3.1.3.62); 2-carboxy-D-arabinitol-1-phosphatase (EC 3.1.3.63); phosphatidylinositol-3-phosphatase (EC 3.1.3.64); phosphatidylinositol-3,4-bisphosphate 4-phosphatase (EC 3.1.3.66); 2-deoxyglucose-6-phosphatase (EC 3.1.3.68); glucosylglycerol 3-phosphatase (EC 3.1.3.69); 3'(2'),5'-bisphosphate nucleotidase (EC 3.1.3.7); 2-phosphosulfolactate phosphatase (EC 3.1.3.71); 5-phytase (EC 3.1.3.72); adenosylcobalamin/alpha-ribazole phosphatase (EC 3.1.3.73); pyridoxal phosphatase (EC 3.1.3.74); phosphoethanolamine/phosphocholine phosphatase (EC 3.1.3.75); lipid-phosphate phosphatase (EC 3.1.3.76); acireductone synthase (EC 3.1.3.77); mannosylfructose-phosphate phosphatase (EC 3.1.3.79); 3-phytase (EC 3.1.3.8); 2,3-bisphosphoglycerate 3-phosphatase (EC 3.1.3.80); D-glycero-beta-D-manno-heptose 1,7-bisphosphate 7-phosphatase (EC 3.1.3.82); D-glycero-alpha-D-manno-heptose 1,7-bisphosphate 7-phosphatase (EC 3.1.3.83); glucosyl-3-phosphoglycerate phosphatase (EC 3.1.3.85); 2-hydroxy-3-keto-5-methylthiopentenyl-1-phosphate phosphatase (EC 3.1.3.87); 5''-phosphoribostamycin phosphatase (EC 3.1.3.88); 5'-deoxynucleotidase (EC 3.1.3.89); glucose-6-phosphatase (EC 3.1.3.9); maltose 6'-phosphate phosphatase (EC 3.1.3.90); 7-methylguanosine nucleotidase (EC 3.1.3.91); kanosamine-6-phosphate phosphatase (EC 3.1.3.92); L-galactose 1-phosphate phosphatase (EC 3.1.3.93); D-galactose 1-phosphate phosphatase (EC 3.1.3.94); pseudouridine 5'-phosphatase (EC 3.1.3.96); 3',5'-nucleoside bisphosphate phosphatase (EC 3.1.3.97); IMP-specific 5'-nucleotidase (EC 3.1.3.99); S-(diethylsuccinyl)-O-methylphosphorothioate phosphodiesterase (EC 3.1.4.-); serine-ethanolaminephosphate phosphodiesterase (EC 3.1.4.13); 2',3'-cyclic-nucleotide 2'-phosphodiesterase (EC 3.1.4.16); 3',5'-cyclic-nucleotide phosphodiesterase (EC 3.1.4.17); glycerophosphocholine phosphodiesterase (EC 3.1.4.2); 3',5'-cyclic-GMP phosphodiesterase (EC 3.1.4.35); glycerophosphocholine cholinephosphodiesterase (EC 3.1.4.38); glycerol-1,2-cyclic-phosphate 2-phosphodiesterase (EC 3.1.4.42); glycerophosphoinositol inositolphosphodiesterase (EC 3.1.4.43); glycerophosphoinositol glycerophosphodiesterase (EC 3.1.4.44); glycerophosphodiester phosphodiesterase (EC 3.1.4.46); cyclic-guanylate-specific phosphodiesterase (EC 3.1.4.52); 3',5'-cyclic-AMP phosphodiesterase (EC 3.1.4.53); phosphoribosyl 1,2-cyclic phosphate phosphodiesterase (EC 3.1.4.55); 7,8-dihydroneopterin 2',3'-cyclic phosphate phosphodiesterase (EC 3.1.4.56); phosphoribosyl 1,2-cyclic phosphate 1,2-diphosphodiesterase (EC 3.1.4.57); cyclic-di-AMP phosphodiesterase (EC 3.1.4.59); pApA phosphodiesterase (EC 3.1.4.60); dGTPase (EC 3.1.5.1); geranyl diphosphate diphosphatase (EC 3.1.7.11); guanosine-3',5'-bis(diphosphate) 3'-diphosphatase (EC 3.1.7.2); monoterpenyl-diphosphatase (EC 3.1.7.3); geranylgeranyl diphosphate diphosphatase (EC 3.1.7.5); farnesyl diphosphatase (EC 3.1.7.6); tuberculosinol synthase (EC 3.1.7.8); UDP-N,N'-diacetylbacillosamine 2-epimerase (hydrolysing) (EC 3.2.1.184); GDP-glucosidase (EC 3.2.1.42);  (EC 3.6.1.-); exopolyphosphatase (EC 3.6.1.11); dCTP diphosphatase (EC 3.6.1.12); adenosine-tetraphosphatase (EC 3.6.1.14); nucleoside-triphosphate phosphatase (EC 3.6.1.15); bis(5'-nucleosyl)-tetraphosphatase (asymmetrical) (EC 3.6.1.17); FAD diphosphatase (EC 3.6.1.18); 5'-acylphosphoadenosine hydrolase (EC 3.6.1.20); ADP-sugar diphosphatase (EC 3.6.1.21); NAD+ diphosphatase (EC 3.6.1.22); dUTP diphosphatase (EC 3.6.1.23); undecaprenyl-diphosphate phosphatase (EC 3.6.1.27); thiamine-triphosphatase (EC 3.6.1.28); bis(5'-adenosyl)-triphosphatase (EC 3.6.1.29); phosphoribosyl-ATP diphosphatase (EC 3.6.1.31); thymidine-triphosphatase (EC 3.6.1.39); guanosine-5'-triphosphate,3'-diphosphate phosphatase (EC 3.6.1.40); guanosine-diphosphatase (EC 3.6.1.42); UDP-sugar diphosphatase (EC 3.6.1.45); apyrase (EC 3.6.1.5); diphosphoinositol-polyphosphate diphosphatase (EC 3.6.1.52); Mn2+-dependent ADP-ribose/CDP-alcohol diphosphatase (EC 3.6.1.53); UDP-2,3-diacylglucosamine diphosphatase (EC 3.6.1.54); 8-oxo-dGTP diphosphatase (EC 3.6.1.55); 2-hydroxy-dATP diphosphatase (EC 3.6.1.56); UDP-2,4-diacetamido-2,4,6-trideoxy-beta-L-altropyranose hydrolase (EC 3.6.1.57); 8-oxo-dGDP phosphatase (EC 3.6.1.58); nucleoside diphosphate phosphatase (EC 3.6.1.6); diadenosine hexaphosphate hydrolase (AMP-forming) (EC 3.6.1.60); diadenosine hexaphosphate hydrolase (ATP-forming) (EC 3.6.1.61); alpha-D-ribose 1-methylphosphonate 5-triphosphate diphosphatase (EC 3.6.1.63); inosine diphosphate phosphatase (EC 3.6.1.64); (d)CTP diphosphatase (EC 3.6.1.65); XTP/dITP diphosphatase (EC 3.6.1.66); dihydroneopterin triphosphate diphosphatase (EC 3.6.1.67); geranyl diphosphate phosphohydrolase (EC 3.6.1.68); 8-oxo-(d)GTP phosphatase (EC 3.6.1.69); acylphosphatase (EC 3.6.1.7); inosine/xanthosine triphosphatase (EC 3.6.1.73); ATP diphosphatase (EC 3.6.1.8); nucleotide diphosphatase (EC 3.6.1.9); threonine synthase (EC 4.2.3.1); acetate---CoA ligase (EC 6.2.1.1); biotin---CoA ligase (EC 6.2.1.11); propionate---CoA ligase (EC 6.2.1.17); salicylate---CoA ligase (EC 6.2.1.65); ABC-type tungstate transporter (EC 7.3.2.6).